EC 1.10.3.2: laccase (BRENDA) (part 3 of 24)
Reaction: 4 benzenediol +
Specific activity in Trametes sp.: 66.8 µmol/min/mg (pH 4.5, 25°C) [Xiao 2003]; 79 µmol/min/mg (pH 4.5, 25°C) [Xiao 2003]; 670 µmol/min/mg (pH 4.5, 25°C) [Xiao 2003]; 12.8 µmol/min/mg (pH 4.0, 60°C, purified enzyme, substrate 1,2,3-trihydroxybenzene) [Daassi 2013]; 17 µmol/min/mg (pH 4.0, 60°C, purified enzyme, substrate 3-aminobenzoic acid) [Daassi 2013]; 51.4 µmol/min/mg (pH 4.0, 60°C, purified enzyme, substrate catechol) [Daassi 2013]; 61.2 µmol/min/mg (pH 4.0, 60°C, purified enzyme, substrate guaiacol) [Daassi 2013]; 71.6 µmol/min/mg (pH 4.0, 60°C, purified enzyme, substrate toluidine) [Daassi 2013]; 86.5 µmol/min/mg (pH 4.0, 60°C, purified enzyme, substrate 2,6-dimethoxyphenol) [Daassi 2013]; 86.5 µmol/min/mg (pH 4.0, 60°C, purified enzyme, substrate guaiacol) [Daassi 2013]; 112.6 µmol/min/mg (pH 4.0, 60°C, purified enzyme, substrate 2,2'-azino-bis(3-ethylbenzthiazoline-6-sulfonic acid)) [Daassi 2013]
Localisation in Trametes sp.: extracellular [Daassi 2013]
Source tissue in Trametes sp.: culture supernatant [Xiao 2003]; mycelium [Daassi 2013]
Post-translational modification in Trametes sp.: glycoprotein (carbohydrate content 11-12%) [Xiao 2003]; glycoprotein (about 25% carbohydrate) [Xiao 2004]; glycoprotein (in vitro deglycosylation of laccase drastically reduces its activity) [Liu 2014]
Variants in Trametes sp.: a variant deleted of the last 13 residues (C(DELTA)) and its 6His tagged counterpart (C(DELTA)6H) are active enzymes. The production of C(DELTA)6H results in the synthesis of a unusually high proportion of highly glycosylated forms of the enzyme therefore allowing the additional purification of a hyper-glycosylated form of C(DELTA)6H noted C(DELTA)6Hh. Properties of (C(DELTA)), C(DELTA)6H and C(DELTA)6Hh are compared. Catalytic efficiency of C(DELTA) (kcat/KM) decreases 4fold (with syringaldazine as substrate) and 10fold (with 2,2-azino-bis-(3-ethylbenzthiazoline-6-sulfonic acid) as substrate) respectively. The catalytic parameters kcat and KM of C(DELTA)6H and C(DELTA)6Hh are strictly comparable revealing that over-glycosylation does not affect the enzyme catalytic efficiency. To the contrary, in vitro deglycosylation of laccase drastically reduces its activity [Liu 2014]
Subunits in Trametes sp.: monomer (1 * 62000, SDS-PAGE, 1 * 58500, MALDI mass spectrometry) [Xiao 2003]; monomer (1 * 74000, SDS-PAGE, 1 * 71450, mass spectrometry) [Xiao 2004]; x * 61000, SDS-PAGE [Daassi 2013]; x * 80000, SDS-PAGE [Liu 2014]
Molecular weight in Trametes sp.: 57000 Da (gel filtration) [Xiao 2003]; 58500 Da (1 * 62000, SDS-PAGE, 1 * 58500, MALDI mass spectrometry) [Xiao 2003]; 62000 Da (1 * 62000, SDS-PAGE, 1 * 58500, MALDI mass spectrometry) [Xiao 2003]; 71450 Da (1 * 74000, SDS-PAGE, 1 * 71450, mass spectrometry) [Xiao 2004]; 72000 Da (gel filtration) [Xiao 2004]; 74000 Da (1 * 74000, SDS-PAGE, 1 * 71450, mass spectrometry) [Xiao 2004]; 61000 Da (x * 61000, SDS-PAGE) [Daassi 2013]
pH optimum in Trametes sp.: 4.5 (substrate guaiacol) [Xiao 2003]; 8 (assay at) [Sulistyaningdyah 2004]; 4.7 (substrate guaiacol) [Xiao 2004]; 4 [Daassi 2013]; 5.5 (substrate: syringaldazine) [Liu 2014]
Temperature optimum in Trametes sp.: 50 °C (substrate guaiacol) [Xiao 2003]; 37 °C (assay at) [Sulistyaningdyah 2004]; 45 °C (substrate guaiacol) [Xiao 2004]; 60 °C [Daassi 2013]
pI in Trametes sp.: 4.2 (isoelectric focusing) [Xiao 2003]; 4 (isoelectric focusing) [Xiao 2004]
pH stability in Trametes sp.: 4.2-8 (good stability) [Xiao 2003]; 3.5-7.5 [Xiao 2004]; 4-9 (the purified laccase is more stable at alkaline pH of 7.0-9.0 after 24 h than at its optimum pH of 4.0) [Daassi 2013]; 2.2 (unstable at) [Liu 2014]; 8 (24 h, residual activity of laccase 3 is 89%, residual activity of deglycosylated laccase 3 is 77%) [Liu 2014]; 9 (unstable at) [Liu 2014]
Thermal stability in Trametes sp.: 75 °C (27 min, 50% residual activity) [Xiao 2003]; 60 °C (14 min, 50% residual activity) [Xiao 2004]; 55 °C (loss of 50% activity after 90 min) [Daassi 2013]; 65 °C (loss of 50% activity after 30 min) [Daassi 2013]; thermal stability of the enzyme is negatively influenced by an alteration of the amino acid sequence at the C terminus. Glycosylation enhances the thermal stability of the enzyme [Liu 2014]
Stability in Trametes sp.: high stability of the surface display laccase biocatalyst (where the enzyme laccase is displayed on the surface of biological cells through synthetic biology) in reuse [Wu 2020]
Cloning in Trametes sp.: DNA and amino acid sequence determination and analysis [Daassi 2013]; expression of laccase 3 variants in Saccharomyces cerevisiae [Liu 2014]; expression in Saccharomyces cerevisiae EBY100 [Wu 2020]
Purification in Trametes sp.: isozyme laccase [Xiao 2003]; native extracellular laccase 10fold by ultrafilatration, anion exchange chromatography, and again ultrafiltration, to homogeneity [Daassi 2013]
Application in Trametes sp.: degradation (enzyme shows dye-decolourizing activity against several anthraquinone dyes, azo dyes, polymeric dyes and others) [Sulistyaningdyah 2004]; environmental protection (the surface display laccase (SDL) biocatalyst, where the enzyme laccase is displayed on the surface of biological cells through synthetic biology, provides a biocatalytic material for removal of emerging contaminants from wastewater) [Wu 2020]
Names used in Trametes sp.: laccase A [Xiao 2003]; LAC3 [Liu 2014, Wu 2020]; laccase 3 [Liu 2014]

Protein in Bacillus sp. (in: Bacteria): isolated from the Iranian microflora [Dalfard 2006]; studied in [Mohammadian 2010, Telke 2011, Siroosi 2016, Zhang 2021a]; isolated from distillery effluent and sludge [Kaushik 2013]; cotA (B9W2C5) [Rasekh 2014]; A0A165W3F6 [Safary 2016]
Substrates and products in Bacillus sp. (in: Bacteria): 2,6-dimethoxyphenol + O2 -> 3,3',5,5'-tetramethoxy-4-diphenoquinone + H2O [Dalfard 2006]; syringaldazine + O2 -> ? [Dalfard 2006, Mohammadian 2010, Siroosi 2016]; 2,2'-azino-bis(3-ethylbenzthiazoline-6-sulfonic acid) + O2 -> ? [Mohammadian 2010, Kaushik 2013]; 2,6-dimethoxyphenol + O2 -> ? [Mohammadian 2010, Telke 2011]; guaiacol + O2 -> ? [Telke 2011]; hydroquinone + O2 -> ? [Telke 2011]; L-DOPA + O2 -> ? [Telke 2011]; no activity with 2,2'-azino-bis(3-ethylbenzthiazoline-6-sulfonic acid), syringaldazine, catechole, benzidine, 4-cresol, pyrogallol, caffeic acid and tyrosine. Decolorization of structurally different azo dyes using purified laccase: Methyl red, Reactive orange 16, Methyl orange, Sudan IV, Reactive red M5B, Direct brown MR, Reactive red 141, no decolorization of Congo red, Eriochrome black T, and Trypan blue [Telke 2011]; o-tolidine + O2 -> ? (best substrate) [Telke 2011]; 2,2'-azino-bis-(3-ethylbenzthiazoline-6-sulfonic acid) + O2 -> ? [Rasekh 2014, Safary 2016, Siroosi 2016]; syringaldazine + O2 -> ? (90% of the activity compared to 2,2'-azino-bis-(3-ethylbenzthiazoline-6-sulfonic acid)) [Safary 2016]; 2,6-dimethoxyphenol + O2 -> ? (75.8% of the activity compared to 2,2'-azino-bis-(3-ethylbenzthiazoline-6-sulfonic acid)) [Siroosi 2016]; alpha-naphthol + O2 -> ? (22.0% of the activity compared to 2,2'-azino-bis-(3-ethylbenzthiazoline-6-sulfonic acid)) [Siroosi 2016]; catechol + O2 -> ? (27.5% of the activity compared to 2,2'-azino-bis-(3-ethylbenzthiazoline-6-sulfonic acid)) [Siroosi 2016]; guaiacol + O2 -> ? (90.6% of the activity compared to 2,2'-azino-bis-(3-ethylbenzthiazoline-6-sulfonic acid)) [Siroosi 2016]; L-DOPA + O2 -> ? (13.7% of the activity compared to 2,2'-azino-bis-(3-ethylbenzthiazoline-6-sulfonic acid)) [Siroosi 2016]; decolorization of azo dyes: the enzyme decolorizes sulphonyl green BLE up to 97% at pH 7.0 after 2 h incubation at 35°C, without any addition of mediators. No activity with resorcinol and tyrosine [Siroosi 2016]; pyrogallol + O2 -> ? (95.2% of the activity compared to 2,2'-azino-bis-(3-ethylbenzthiazoline-6-sulfonic acid)) [Siroosi 2016]; tannic acid + O2 -> ? (17.9% of the activity compared to 2,2'-azino-bis-(3-ethylbenzthiazoline-6-sulfonic acid)) [Siroosi 2016]
Metals and ions in Bacillus sp. (in: Bacteria): Cu2+ (purified laccase contains 2.7 mol/mol of copper) [Telke 2011]; no activation or inhibition by 1 mM of MgCl2, CaCl2, MnCl2, ZnSO4, or CuSO4 [Telke 2011]; Na+ (up to 400 mM NaCl stimulates laccase activity. At 600 to 800 mM NaCl, the laccase retains all of its original activity and at higher concentrations, the activity decreases) [Siroosi 2016]; NaCl (halotolerant with maximum activity at 100 mM NaCl) [Siroosi 2016]; Ni2+ (1 mM, 12% increase in activity) [Siroosi 2016]; Cu2+ (required for LacZ1 enzyme activity) [Zhang 2021a]
Activators (+) in Bacillus sp. (in: Bacteria): SDS (below the critical micelle concentration) [Dalfard 2006]
Inhibitors (-) in Bacillus sp. (in: Bacteria): EDTA (at 1mM) [Dalfard 2006]; 2,2'-azino-bis(3-ethylbenzthiazoline-6-sulfonic acid) (shows substrate inhibition at high concentrations above 6 mM) [Kaushik 2013]; acetonitrile (completely inhibits enzyme activity) [Kaushik 2013]; EDTA (28% inhibition at 40 mM) [Kaushik 2013]; methanol (completely inhibits enzyme activity) [Kaushik 2013]; Sodium azide (completely inhibits enzyme activity) [Kaushik 2013]; dithiothreitol [Telke 2011]; L-cysteine [Telke 2011]; Sodium azide [Telke 2011]; dithiothreitol (0.1 mM, complete inhibition) [Safary 2016]; L-cysteine (0.1 mM, complete inhibition) [Safary 2016]; no inhibition: EDTA (10-50 mM), SDS (0.1-1 mM) [Safary 2016]; NaCl (1000 mM, 24% inhibition) [Safary 2016]; NaN3 (1 mM, 35% inhibition) [Safary 2016]; Ba2+ (1 mM, 11% loss of activity) [Siroosi 2016]; EDTA (1 mM, 15.6% loss of activity) [Siroosi 2016]; L-cysteine (1 mM, reduced 87% of its original activity) [Siroosi 2016]; the enzyme can tolerate up to 600-800 mM NaCl. NaN3 (1 mM) has almost no effect on the laccase activity [Siroosi 2016]; SDS (1 mM, 38.6% loss of activity) [Siroosi 2016]
KM in Bacillus sp. (in: Bacteria): 0.005 mM for syringaldazine (at 22°C, pH not specified in the publication) [Mohammadian 2010]; 0.053 mM for 2,6-dimethoxyphenol (at 22°C, pH not specified in the publication) [Mohammadian 2010]; 0.535 mM for 2,2'-azino-bis(3-ethylbenzthiazoline-6-sulfonic acid) (at 22°C, pH not specified in the publication) [Mohammadian 2010]; Michaelis-Menten kinetics [Kaushik 2013]; 0.1107 mM for 2,2'-azino-bis-(3-ethylbenzthiazoline-6-sulfonic acid) (pH 4.0, 22°C, mutant enzyme E188R, in aqueous solution) [Rasekh 2014]; 0.1151 mM for 2,2'-azino-bis-(3-ethylbenzthiazoline-6-sulfonic acid) (pH 4.0, 22°C, mutant enzyme E188I, in aqueous solution) [Rasekh 2014]; 0.129 mM for 2,2'-azino-bis-(3-ethylbenzthiazoline-6-sulfonic acid) (pH 4.0, 22°C, mutant enzyme E188L, in aqueous solution) [Rasekh 2014]; 0.1329 mM for 2,2'-azino-bis-(3-ethylbenzthiazoline-6-sulfonic acid) (pH 4.0, 22°C, mutant enzyme E188V, in aqueous solution) [Rasekh 2014]; 0.1419 mM for 2,2'-azino-bis-(3-ethylbenzthiazoline-6-sulfonic acid) (pH 4.0, 22°C, wild-type enzyme, in aqueous solution) [Rasekh 2014]; 0.1511 mM for 2,2'-azino-bis-(3-ethylbenzthiazoline-6-sulfonic acid) (pH 4.0, 22°C, mutant enzyme E188K, in aqueous solution) [Rasekh 2014]; 0.1714 mM for 2,2'-azino-bis-(3-ethylbenzthiazoline-6-sulfonic acid) (pH 4.0, 22°C, mutant enzyme E188A, in aqueous solution) [Rasekh 2014]; 0.0196 mM for syringaldazine (pH 6.5, 37°C, recombinant enzyme) [Safary 2016]; 0.046 mM for 2,2'-azino-bis-(3-ethylbenzthiazoline-6-sulfonic acid) (pH 5.0, 25°C, recombinant enzyme) [Safary 2016]; 0.0037 mM for syringaldazine (pH 8.0, 22°C) [Siroosi 2016]; 0.1327 mM for 2,2'-azino-bis-(3-ethylbenzthiazoline-6-sulfonic acid) (pH 5.0, 22°C) [Siroosi 2016]
kcat in Bacillus sp. (in: Bacteria): 3 s-1 for 2,6-dimethoxyphenol (at 22°C, pH not specified in the publication) [Mohammadian 2010]; 20 s-1 for syringaldazine (at 22°C, pH not specified in the publication) [Mohammadian 2010]; 127 s-1 for 2,2'-azino-bis(3-ethylbenzthiazoline-6-sulfonic acid) (at 22°C, pH not specified in the publication) [Mohammadian 2010]; 21.2 s-1 for 2,2'-azino-bis-(3-ethylbenzthiazoline-6-sulfonic acid) (pH 4.0, 22°C, mutant enzyme E188A, in aqueous solution) [Rasekh 2014]; 31.11 s-1 for 2,2'-azino-bis-(3-ethylbenzthiazoline-6-sulfonic acid) (pH 4.0, 22°C, mutant enzyme E188K, in aqueous solution) [Rasekh 2014]; 45.8 s-1 for 2,2'-azino-bis-(3-ethylbenzthiazoline-6-sulfonic acid) (pH 4.0, 22°C, wild-type enzyme, in aqueous solution) [Rasekh 2014]; 86.4 s-1 for 2,2'-azino-bis-(3-ethylbenzthiazoline-6-sulfonic acid) (pH 4.0, 22°C, mutant enzyme E188L, in aqueous solution) [Rasekh 2014]; 98.2 s-1 for 2,2'-azino-bis-(3-ethylbenzthiazoline-6-sulfonic acid) (pH 4.0, 22°C, mutant enzyme E188R, in aqueous solution) [Rasekh 2014]; 99.5 s-1 for 2,2'-azino-bis-(3-ethylbenzthiazoline-6-sulfonic acid) (pH 4.0, 22°C, mutant enzyme E188V, in aqueous solution) [Rasekh 2014]; 102.8 s-1 for 2,2'-azino-bis-(3-ethylbenzthiazoline-6-sulfonic acid) (pH 4.0, 22°C, mutant enzyme E188I, in aqueous solution) [Rasekh 2014]; 23 s-1 for 2,2'-azino-bis-(3-ethylbenzthiazoline-6-sulfonic acid) (pH 5.0, 25°C, recombinant enzyme) [Safary 2016]; 24 s-1 for syringaldazine (pH 6.5, 37°C, recombinant enzyme) [Safary 2016]; 51 s-1 for syringaldazine (pH 5.0, 22°C) [Siroosi 2016]; 309 s-1 for 2,2'-azino-bis-(3-ethylbenzthiazoline-6-sulfonic acid) (pH 5.0, 22°C) [Siroosi 2016]
kcat/KM in Bacillus sp. (in: Bacteria): 120 mM-1 s-1 for 2,2'-azino-bis-(3-ethylbenzthiazoline-6-sulfonic acid) (pH 4.0, 22°C, mutant enzyme E188A, in aqueous solution) [Rasekh 2014]; 210 mM-1 s-1 for 2,2'-azino-bis-(3-ethylbenzthiazoline-6-sulfonic acid) (pH 4.0, 22°C, mutant enzyme E188K, in aqueous solution) [Rasekh 2014]; 322 mM-1 s-1 for 2,2'-azino-bis-(3-ethylbenzthiazoline-6-sulfonic acid) (pH 4.0, 22°C, wild-type enzyme, in aqueous solution) [Rasekh 2014]; 670 mM-1 s-1 for 2,2'-azino-bis-(3-ethylbenzthiazoline-6-sulfonic acid) (pH 4.0, 22°C, mutant enzyme E188L, in aqueous solution) [Rasekh 2014]; 750 mM-1 s-1 for 2,2'-azino-bis-(3-ethylbenzthiazoline-6-sulfonic acid) (pH 4.0, 22°C, mutant enzyme E188V, in aqueous solution) [Rasekh 2014]; 890 mM-1 s-1 for 2,2'-azino-bis-(3-ethylbenzthiazoline-6-sulfonic acid) (pH 4.0, 22°C, mutant enzyme E188I, in aqueous solution) [Rasekh 2014]; 900 mM-1 s-1 for 2,2'-azino-bis-(3-ethylbenzthiazoline-6-sulfonic acid) (pH 4.0, 22°C, mutant enzyme E188R, in aqueous solution) [Rasekh 2014]; 2328 mM-1 s-1 for 2,2'-azino-bis-(3-ethylbenzthiazoline-6-sulfonic acid) (pH 5.0, 22°C) [Siroosi 2016]; 13783 mM-1 s-1 for syringaldazine (pH 8.0, 22°C) [Siroosi 2016]
Specific activity in Bacillus sp. (in: Bacteria): 952 µmol/min/mg (puriifed native extracellular enzyme, pH 3.0, 22°C) [Kaushik 2013]; 3.33 µmol/min/mg (purified native extracelluar enzyme, pH 4.0, 40°C) [Telke 2011]; 13 µmol/min/mg (recombinant enzyme, substrate: syringaldazine, pH 6.5, 37°C, recombinant enzyme) [Safary 2016]; 1 µmol/min/mg (substrate: syringaldazine, pH 8.0, 22°C) [Siroosi 2016]; 16.39 µmol/min/mg (pH and temperature not specified in the publication) [Zhang 2021a]
Localisation in Bacillus sp. (in: Bacteria): extracellular [Kaushik 2013, Siroosi 2016]; extracellular (the enzyme is secreted) [Telke 2011]
Source tissue in Bacillus sp. (in: Bacteria): optimal enzyme production at pH 7.5 and 37°C, overview [Dalfard 2006]
Variants in Bacillus sp. (in: Bacteria): E188A (in comparison with the wild type, the mutant enzyme shows an increase in Km value and a decrease in kcat. In comparison with the wild type, the mutant enzyme shows increased stability to organis solvents (ethanol, methanol, 1-propanol)) [Rasekh 2014]; E188I (in comparison with the wild type, the mutant enzyme shows an increase in kcat and catalytic efficiency values and a decrease in Km. In comparison with the wild type, the mutant enzyme shows increased stability to organis solvents (ethanol, methanol, 1-propanol)) [Rasekh 2014]; E188K (in comparison with the wild type, the mutant enzyme shows an increase in Km value and a decrease in kcat. In comparison with the wild type, the mutant enzyme shows increased stability to organis solvents (ethanol, methanol, 1-propanol)) [Rasekh 2014]; E188L (in comparison with the wild type, the mutant enzyme shows an increase in kcat and catalytic efficiency values and a decrease in Km. In comparison with the wild type, the mutant enzyme shows increased stability to organis solvents (ethanol, methanol, 1-propanol)) [Rasekh 2014]; E188R (in comparison with the wild type, the mutant enzyme shows an increase in kcat and catalytic efficiency values and a decrease in Km, In comparison with the wild type, the mutant enzyme shows increased stability to organis solvents (ethanol, methanol, 1-propanol)) [Rasekh 2014]; E188V (in comparison with the wild type, the mutant enzyme shows an increase in kcat and catalytic efficiency values and a decrease in Km. In comparison with the wild type, the mutant enzyme shows increased stability to organis solvents (ethanol, methanol, 1-propanol)) [Rasekh 2014]
Subunits in Bacillus sp. (in: Bacteria): x * 70000, SDS-PAGE [Kaushik 2013]; x * 66000, SDS-PAGE [Telke 2011]; x * 180000, SDS-PAGE [Siroosi 2016]
Molecular weight in Bacillus sp. (in: Bacteria): 70000 Da (x * 70000, SDS-PAGE) [Kaushik 2013]; 66000 Da (x * 66000, SDS-PAGE) [Telke 2011]; 180000 Da (SDS-PAGE) [Siroosi 2016]
pH optimum in Bacillus sp. (in: Bacteria): 5.5 [Dalfard 2006]; 3 [Kaushik 2013]; 3 (with substrate o-tolidine) [Telke 2011]; 4 (with substrate 2,6-dimethoxyphenol) [Telke 2011]; 5 (with substrate guaiacol) [Telke 2011]; 4.5 (substrate: 2,2'-azino-bis-(3-ethylbenzthiazoline-6-sulfonic acid)) [Safary 2016]; 6.5 (substrate: syringaldazine) [Safary 2016]; 5 (substrate: 2,2'-azino-bis-(3-ethylbenzthiazoline-6-sulfonic acid)) [Siroosi 2016]; 8 (substrate: syringaldazine) [Siroosi 2016]; 4.5 [Zhang 2021a]
pH range in Bacillus sp. (in: Bacteria): 4-6 (pH 4.0: about 70% of maximal activity, pH 6.0: about 85% of maximal activity, substrate: 2,2'-azino-bis-(3-ethylbenzthiazoline-6-sulfonic acid)) [Siroosi 2016]
Temperature optimum in Bacillus sp. (in: Bacteria): 55 °C [Dalfard 2006]; 35 °C [Kaushik 2013]; 40 °C [Telke 2011]; 50 °C [Safary 2016]; 55 °C (substrate: 2,2'-azino-bis-(3-ethylbenzthiazoline-6-sulfonic acid) or syringaldazine) [Siroosi 2016]; 75 °C [Zhang 2021a]
Temperature range in Bacillus sp. (in: Bacteria): 25-75 °C (activity range) [Kaushik 2013]; 50-80 °C (50°C: about 20% of maximal activity, 90°C: about 40% of maximal activity, substrate: 2,2'-azino-bis-(3-ethylbenzthiazoline-6-sulfonic acid)) [Siroosi 2016]
pH stability in Bacillus sp. (in: Bacteria): 7-9 (stable at) [Telke 2011]; 3.5 (24 h, complete loss of activity, recombinant enzyme) [Safary 2016]; 6.5 (72 h, 22°C, enzyme retains 21% of its activity, recombinant enzyme) [Safary 2016]; 8.5 (72 h, 22°C, enzyme retains 17% of its activity, recombinant enzyme) [Safary 2016]
Thermal stability in Bacillus sp. (in: Bacteria): 70-80 °C (with syringaldazine as the substrate, the activity is increased 3fold after 50 min preincubation at 70°C and 2.4fold after 10 min preincubation at 80°C. Preincubation of the enzyme in 70°C for 30 min raises the activity 4fold with 2,2'-azino-bis(3-ethylbenzothiazoline-6-sulphonic acid) as the substrate) [Mohammadian 2010]; 25 °C (purified native enzyme, half-life is 116 min) [Kaushik 2013]; 35 °C (purified native enzyme, half-life is 104 min) [Kaushik 2013]; 45 °C (purified native enzyme, half-life is 67 min) [Kaushik 2013]; 55 °C (purified native enzyme, half-life is 47 min) [Kaushik 2013]; 65 °C (purified native enzyme, half-life is 33 min) [Kaushik 2013]; 75 °C (purified native enzyme, half-life is 23 min) [Kaushik 2013]; 40 °C (stable up to) [Telke 2011]; 70 °C (half-life: 60 min, recombinant enzyme) [Safary 2016]; 80 °C (half-life: 20 min, recombinant enzyme) [Safary 2016]; 50 °C (a significant increase in activity is observed until 60 min, in which the relative activity reaches to 150%) [Siroosi 2016]; 60 °C (after 15 min incubation relative activity reaches to 140%) [Siroosi 2016]; 70 °C (after 15 min incubation relative activity reaches to 148%) [Siroosi 2016]
Organic solvents in Bacillus sp. (in: Bacteria): 1-propanol (9% (v/v), 50% of activity of wild-type enzyme remains. The stability of laccase in organic solvents is improved by introducing nonpolar (E188: A, I, L, and V) and positively charged (E188: K and R) residues in this region by site-directed mutagenesis. All variants show higher C50 values when compared to the wild type. Nonpolar amino acid substitutions are found to be the most efficient mutants for their remarkable increase in C50 value and a decrease in thermoinactivation rate in the presence of solvent. Replacing a negative residue with hydrophobic residues on the surface of a protein can enhance thermoresistance as well as solvent stability. The stability of the resulting enzymes is dependent on the length of the alkyl chain) [Rasekh 2014]; Ethanol (25% (v/v), 50% of activity of wild-type enzyme remains. The stability of laccase in organic solvents is improved by introducing nonpolar (E188: A, I, L, and V) and positively charged (E188: K and R) residues in this region by site-directed mutagenesis. All variants show higher C50 values when compared to the wild type. Nonpolar amino acid substitutions are found to be the most efficient mutants for their remarkable increase in C50 value and a decrease in thermoinactivation rate in the presence of solvent. Replacing a negative residue with hydrophobic residues on the surface of a protein can enhance thermoresistance as well as solvent stability. The stability of the resulting enzymes is dependent on the length of the alkyl chain) [Rasekh 2014]; Methanol (18% (v/v), 50% of activity of wild-type enzyme remains. The stability of laccase in organic solvents is improved by introducing nonpolar (E188: A, I, L, and V) and positively charged (E188: K and R) residues in this region by site-directed mutagenesis. All variants show higher C50 values when compared to the wild type. Nonpolar amino acid substitutions are found to be the most efficient mutants for their remarkable increase in C50 value and a decrease in thermoinactivation rate in the presence of solvent. Replacing a negative residue with hydrophobic residues on the surface of a protein can enhance thermoresistance as well as solvent stability. The stability of the resulting enzymes is dependent on the length of the alkyl chain) [Rasekh 2014]; acetonitrile (30% (v/v), 70% loss of activity, recombinant enzyme) [Safary 2016]; dimethyl sulfoxide (30% (v/v), 65% loss of activity, recombinant enzyme) [Safary 2016]
Organic solvents in Bacillus sp. (in: Bacteria): Ethanol (30% (v/v), 65% loss of activity, recombinant enzyme) [Safary 2016]; Methanol (30% (v/v), 50% loss of activity, recombinant enzyme) [Safary 2016]
Cloning in Bacillus sp. (in: Bacteria): expression of a soluble and functional laccase in modified Escherichia coli, trxB2/gor2 mutant(OrigamiTMB (DE3)) at the expression level suitable for industrial application. The choice of Origami is dictated by the fact that disulfide bridges formation is necessary for properfolding of laccase [Safary 2016]
Purification in Bacillus sp. (in: Bacteria): native extracellular enzyme 6.6fold from culture supernatant by anion exchange chromatography [Kaushik 2013]; native extracelluar enzyme 56fold by acetone precipitation and anion exchange chromatography [Telke 2011]; recombinant enzyme [Safary 2016]; Ni-chelating affinity chromatography [Zhang 2021a]
Application in Bacillus sp. (in: Bacteria): usage of thermotolerant laccase from Bacillus sp. for biodegradation of synthetic dyes, overview [Kaushik 2013]; degradation (degradation of lignin) [Zhang 2021a]
Names used in Bacillus sp. (in: Bacteria): p-diphenol:oxygen-oxidoreductase [Dalfard 2006]; benzenediol oxygen oxidoreductase [Mohammadian 2010]; CotA [Mohammadian 2010]; LacZ1 [Zhang 2021a]

Protein in Trametes hirsuta: studied in [Smirnov 2001, Schroeder 2006, Selinheimo 2007, Erden 2009, BRENDA reference 763986]; 072-1 (Q8TFL8) [Pegasova 2003]; strain 072, a lignolytic basidiomycete [Rebrikov 2006]; strain 072 [Stepanova 2009]; isolated from Mengshan Mountain in Shandong Province, China [Haibo 2009]; Q02497 [Frasconi 2010]; Lac (B2L9C1) [Li 2021]
Natural substrates and products in Trametes hirsuta: 4 catechol + O2 -> 4 1,2-benzoquinone + 2 H2O [Frasconi 2010]
Substrates and products in Trametes hirsuta: overview substrates, kinetics and stoichiometry [Smirnov 2001]; eugenol + O2 -> ? [Rebrikov 2006]; guaiacol + O2 -> ? [Rebrikov 2006, Haibo 2009]; homovanillic acid + O2 -> ? [Rebrikov 2006]; hydroquinone + O2 -> ? [Rebrikov 2006]; K4[Fe(CN)]6 + O2 -> ? [Rebrikov 2006]; phenol + O2 -> ? [Rebrikov 2006]; pyrocatechol + O2 -> ? [Rebrikov 2006]; sinapic acid + O2 -> ? [Rebrikov 2006]; vanillic acid + O2 -> ? [Rebrikov 2006]; vanillic alcohol + O2 -> ? [Rebrikov 2006]; 2,2'-azinobis(3-ethylbenzothiazoline-6-sulfonic acid) + O2 -> ? [Schroeder 2006]; substrate specificities of a laccase chemically modified by attachment of PEG on soluble and cellulose-bound dye substrates, overview [Schroeder 2006]; caffeic acid + O2 -> ? [Selinheimo 2007]; ferulic acid + O2 -> ? (as active as caffeic acid) [Selinheimo 2007]; Gly-Leu-Tyr + O2 -> ? (21% of the activity with caffeic acid) [Selinheimo 2007]; L-Tyr + O2 -> ? (11% of the activity with caffeic acid) [Selinheimo 2007]; polymerization of gliadins by laccase is observed only when a high enzyme dosage and prolonged incubation are used [Selinheimo 2007]; p-coumaric acid + O2 -> ? (79% of the activity with caffeic acid) [Selinheimo 2007]; syringaldazine + O2 -> ? [Stepanova 2009]; 1,3,5-trihydroxybenzene + O2 -> ? [Haibo 2009]; 2,2'-azino-bis(3-ethylbenzthiazoline-6-sulfonic acid) + O2 -> ? (high activity) [Haibo 2009]; 2,6-dimethoxyphenol + O2 -> ? [Haibo 2009]; 3-aminobenzoic acid + O2 -> ? (low activity) [Haibo 2009]; alizarin red S + O2 -> ? [Haibo 2009]; catechol + O2 -> ? [Haibo 2009]; methyl red + O2 -> ? [Haibo 2009]; no activity with veratryl alcohol, phenol, and L-tyrosine, substrate specificity, overview [Haibo 2009]; 2,2'-azino-bis(3-ethylbenzothiazoline-6-sulfonate) + O2 -> ? [Erden 2009]; (2,2,6,6-tetramethyl-piperidine-N-oxyl) radical + O2 -> ? [Frasconi 2010]; 2,2'-azino-bis(3-ethylbenzthiazoline-6-sulfonic acid) + O2 -> ? [Frasconi 2010]; 4-hydroxy-3,5-dimethoxybenzaldehyde azine + O2 -> ? (i.e. syringaldazine) [Frasconi 2010]; dopamine + O2 -> ? [Frasconi 2010]; ferrocenemonocarboxylic acid + O2 -> ? [Frasconi 2010]; ferrocyanide + O2 -> ? [Frasconi 2010]; tyrosine + O2 -> ? (the enzyme catalyzes oxidative cross-linking of tyrosine and potato patatin and lysozyme-derived peptides) [Li 2021]
Metals and ions in Trametes hirsuta: copper (four copper sites) [Pegasova 2003]; Cu2+ (type 1 copper ion, Redox potential: 790 mV, 4 ions per enzyme molecule) [Rebrikov 2006]; Cu2+ (the structure of laccase active sites including all copper centers of types T1, T2, and T3 changes during the phase transition, overview) [Stepanova 2009]; Cu2+ (a copper enzyme) [Haibo 2009]; the enzyme is not affected by Cu2+, Mn2+, or EDTA [Haibo 2009]; copper (multicopper enzyme) [BRENDA reference 763986]
Activators (+) in Trametes hirsuta: CuSO4 (activates 113% at over 40 mM with substrate 3,6-dimethoxyphenol, and 46% at over 10 mM with substrate 2,2'-azinobis(3-ethylbenzo-6-thiazolinesulfonic) acid) [Haibo 2009]; EDTA (activates 10% at over 80 mM with substrate 3,6-dimethoxyphenol, and 50% at over 80 mM with substrate 2,2'-azinobis(3-ethylbenzo-6-thiazolinesulfonic) acid) [Haibo 2009]; MnSO4 (activates 49% at over 80 mM with substrate 3,6-dimethoxyphenol, and 28% at over 80 mM with substrate 2,2'-azinobis(3-ethylbenzo-6-thiazolinesulfonic) acid) [Haibo 2009]; oxalic acid (activates 42% at 2 mM with substrate 3,6-dimethoxyphenol, and 303% at 20 mM with substrate 2,2'-azinobis(3-ethylbenzo-6-thiazolinesulfonic) acid) [Haibo 2009]
Inhibitors (-) in Trametes hirsuta: DTT (complete inhibition at over 10 mM with substrate 3,6-dimethoxyphenol and at over 20 mM with substrate 2,2'-azinobis(3-ethylbenzo-6-thiazolinesulfonic) acid) [Haibo 2009]; NaF (complete inhibition at over 10 mM with substrates 3,6-dimethoxyphenol and 2,2'-azinobis(3-ethylbenzo-6-thiazolinesulfonic) acid) [Haibo 2009]; NaN3 (complete inhibition at over 80 mM with substrate 3,6-dimethoxyphenol and at over 40 mM with substrate 2,2'-azinobis(3-ethylbenzo-6-thiazolinesulfonic) acid) [Haibo 2009]
KM in Trametes hirsuta: study on kinetics, stoichiometries [Smirnov 2001]; 0.00134 mM for 2,2'-azinobis(3-ethylbenzothiazoline-6-sulfonic acid) (pH 4.5, 50°C, free enzyme) [Schroeder 2006]; 0.005 mM for 2,2'-azinobis(3-ethylbenzothiazoline-6-sulfonic acid) (pH 4.5, 50°C, enzyme conjugated with 1.1 kDa PEG) [Schroeder 2006]; 0.00632 mM for 2,2'-azinobis(3-ethylbenzothiazoline-6-sulfonic acid) (pH 4.5, 50°C, enzyme conjugated with 2 kDa PEG) [Schroeder 2006]; 0.00704 mM for 2,2'-azinobis(3-ethylbenzothiazoline-6-sulfonic acid) (pH 4.5, 50°C, enzyme conjugated with 5 kDa PEG) [Schroeder 2006]; analysis of enzyme dynamics and catalytic, spectral properties. Analysis of the structural state of the purified native laccase in solution at the phase transition before freezing, at freezing, and subsequent thawing of enzyme solution, processes in the active site on environmental temperature changes, overview [Stepanova 2009]; 0.07 mM for 2,2'-azino-bis(3-ethyl-benzothiazoline-6-sulfonic acid) (pH 4.8, 25°C) [Haibo 2009]; 0.2 mM for 2,6-dimethoxyphenol (pH 4.8, 25°C) [Haibo 2009]; Michaelis-Menten steady-state kinetics, overview [Frasconi 2010]; 0.034 mM for 4-hydroxy-3,5-dimethoxybenzaldehyde azine (pH 5.0, 25°C) [Frasconi 2010]; 0.041 mM for 2,2'-azino-bis(3-ethylbenzthiazoline-6-sulfonic acid) (pH 5.0, 25°C) [Frasconi 2010]; 0.16 mM for catechol (pH 5.0, 25°C) [Frasconi 2010]; 0.29 mM for dopamine (pH 5.0, 25°C) [Frasconi 2010]; 0.32 mM for ferrocyanide (pH 5.0, 25°C) [Frasconi 2010]; 0.45 mM for ferrocenemonocarboxylic acid (pH 5.0, 25°C) [Frasconi 2010]
kcat in Trametes hirsuta: 38 s-1 for phenol (pH 4.5, 55°C) [Rebrikov 2006]; 102 s-1 for vanillic acid (pH 4.5, 55°C) [Rebrikov 2006]; 352 s-1 for vanillic alcohol (pH 4.5, 55°C) [Rebrikov 2006]; 403 s-1 for o-benzenediol (pH 4.5, 55°C) [Rebrikov 2006]; 404 s-1 for K4[Fe(CN)]6 (pH 4.5, 55°C) [Rebrikov 2006]; 408 s-1 for homovanillic acid (pH 4.5, 55°C) [Rebrikov 2006]; 424 s-1 for guaiacol (pH 4.5, 55°C) [Rebrikov 2006]; 428 s-1 for eugenol (pH 4.5, 55°C) [Rebrikov 2006]; 455 s-1 for hydroquinone (pH 4.5, 55°C) [Rebrikov 2006]; 578 s-1 for Sinapic acid (pH 4.5, 55°C) [Rebrikov 2006]; 50 s-1 for 2,6-dimethoxyphenol (pH 4.8, 25°C) [Haibo 2009]; 197 s-1 for 2,2'-azino-bis(3-ethyl-benzothiazoline-6-sulfonic acid) (pH 4.8, 25°C) [Haibo 2009]; 108 s-1 for ferrocyanide (pH 5.0, 25°C) [Frasconi 2010]; 122 s-1 for 4-hydroxy-3,5-dimethoxybenzaldehyde azine (pH 5.0, 25°C) [Frasconi 2010]; 137 s-1 for ferrocenemonocarboxylic acid (pH 5.0, 25°C) [Frasconi 2010]; 184 s-1 for dopamine (pH 5.0, 25°C) [Frasconi 2010]; 196 s-1 for 2,2'-azino-bis(3-ethylbenzthiazoline-6-sulfonic acid) (pH 5.0, 25°C) [Frasconi 2010]; 202 s-1 for catechol (pH 5.0, 25°C) [Frasconi 2010]
kcat/KM in Trametes hirsuta: 306 mM-1 s-1 for ferrocenemonocarboxylic acid (pH 5.0, 25°C) [Frasconi 2010]; 334 mM-1 s-1 for ferrocyanide (pH 5.0, 25°C) [Frasconi 2010]; 643 mM-1 s-1 for dopamine (pH 5.0, 25°C) [Frasconi 2010]; 1232 mM-1 s-1 for catechol (pH 5.0, 25°C) [Frasconi 2010]; 3288 mM-1 s-1 for 4-hydroxy-3,5-dimethoxybenzaldehyde azine (pH 5.0, 25°C) [Frasconi 2010]; 4780 mM-1 s-1 for 2,2'-azino-bis(3-ethylbenzthiazoline-6-sulfonic acid) (pH 5.0, 25°C) [Frasconi 2010]
Specific activity in Trametes hirsuta: substrate specificity, overview [Rebrikov 2006]; 360 µmol/min/mg (purified native enzyme) [Haibo 2009]

References:
[Smirnov 2001] Smirnov, S.A.; Koroleva, O.V.; Gavrilova, V.P.; Belova, A.B.; Klyachko, N.L. Laccases from Basidiomycetes: Physicochemical characteristics and substrate specificity towards methoxyphenolic compounds (2001), Biochemistry (Moscow), 66, 774-779.
[Pegasova 2003] Pegasova, T.V.; Zwart, P.; Koroleva, O.V.; Stepanova, E.V.; Rebrikov, D.V.; Lamzin, V.S. Crystallization and preliminary X-ray analysis of a four-copper laccase from Coriolus hirsutus (2003), Acta Crystallogr. Sect. D, 59, 1459-1461.
[Xiao 2003] Xiao, Y.Z.; Tu, X.M.; Wang, J.; Zhang, M.; Cheng, Q.; Zeng, W.Y.; Shi, Y.Y. Purification, molecular characterization and reactivity with aromatic compounds of a laccase from basidiomycete Trametes sp. strain AH28-2 (2003), Appl. Microbiol. Biotechnol., 60, 700-707.
[Sulistyaningdyah 2004] Sulistyaningdyah, W.T.; Ogawa, J.; Tanaka, H.; Maeda, C.; Shimizu, S. Characterization of alkaliphilic laccase activity in the culture supernatant of Myrothecium verrucaria 24G-4 in comparison with bilirubin oxidase (2004), FEMS Microbiol. Lett., 230, 209-214.
[Xiao 2004] Xiao, Y.Z.; Chen, Q.; Hang, J.; Shi, Y.Y.; Wu, J.; Hong, Y.Z.; Wang, Y.P. Selective induction, purification and characterization of a laccase isozyme from the basidiomycete Trametes sp. AH28-2 (2004), Mycologia, 96, 26-35.
[Rebrikov 2006] Rebrikov, D.N.; Stepanova, E.V.; Koroleva, O.V.; Budarina, Z.I.; Zakharova, M.V.; Yurkova, T.V.; Solonin, A.S.; Belova, O.V.; Pozhidaeva, Z.A.; Leontevsky, A.A. Laccase of the lignolytic fungus Trametes hirsuta: purification and characterization of the enzyme, and cloning and primary structure of the gene (2006), Appl. Biochem. Microbiol., 42, 564-572.
[Schroeder 2006] Schroeder, M.; Heumann, S.; Silva, C.J.; Cavaco-Paulo, A.; Guebitz, G.M. Specificities of a chemically modified laccase from Trametes hirsuta on soluble and cellulose-bound substrates (2006), Biotechnol. Lett., 28, 741-747.
[Dalfard 2006] Dalfard, A.B.; Khajeh, K.; Soudi, M.R.; Naderi-Manesh, H.; Ranjbar, B.; Sajedi, R.H. Isolation and biochemical characterization of laccase and tyrosinase activities in a novel melanogenic soil bacterium (2006), Enzyme Microb. Technol., 39, 1409-1416.
[Selinheimo 2007] Selinheimo, E.; Autio, K.; Kruus, K.; Buchert, J. Elucidating the mechanism of laccase and tyrosinase in wheat bread making (2007), J. Agric. Food Chem., 55, 6357-6365.
[Stepanova 2009] Stepanova, E.V.; Fedorova, T.V.; Sorokina, O.N.; Volkov, V.V.; Koroleva, O.V.; Dembo, A.T. Effect of solvent phase transitions on enzymatic activity and structure of laccase from Coriolus hirsutus (2009), Biochemistry (Moscow), 74, 385-392.
[Haibo 2009] Haibo, Z.; Yinglong, Z.; Feng, H.; Peiji, G.; Jiachuan, C. Purification and characterization of a thermostable laccase with unique oxidative characteristics from Trametes hirsuta (2009), Biotechnol. Lett., 31, 837-843.
[Erden 2009] Erden, E.; Cigdem Ucar, M.; Gezer, T.; Pazarlioglu, N. Screening for ligninolytic enzymes from autochthonous fungi and applications for decolorization of Remazole Marine Blue (2009), Braz. J. Microbiol., 40, 346-353.
[Mohammadian 2010] Mohammadian, M.; Fathi-Roudsari, M.; Mollania, N.; Badoei-Dalfard, A.; Khajeh, K. Enhanced expression of a recombinant bacterial laccase at low temperature and microaerobic conditions: purification and biochemical characterization (2010), J. Ind. Microbiol. Biotechnol., 37, 863-869.
[Kaushik 2013] Kaushik, G.; Thakur, I. Purification, characterization and usage of thermotolerant laccase from Bacillus sp. for biodegradation of synthetic dyes (2013), Appl. Biochem. Microbiol., 49, 352-359.
[Frasconi 2010] Frasconi, M.; Favero, G.; Boer, H.; Koivula, A.; Mazzei, F. Kinetic and biochemical properties of high and low redox potential laccases from fungal and plant origin (2010), Biochim. Biophys. Acta, 1804, 899-908.
[Telke 2011] Telke, A.A.; Ghodake, G.S.; Kalyani, D.C.; Dhanve, R.S.; Govindwar, S.P. Biochemical characteristics of a textile dye degrading extracellular laccase from a Bacillus sp. ADR (2011), Biores. Technol., 102, 1752-1756.
[Daassi 2013] Daassi, D.; Zouari-Mechichi, H.; Prieto, A.; Martinez, M.J.; Nasri, M.; Mechichi, T. Purification and biochemical characterization of a new alkali-stable laccase from Trametes sp. isolated in Tunisia: role of the enzyme in olive mill waste water treatment (2013), World J. Microbiol. Biotechnol., 29, 2145-2155.
[Rasekh 2014] Rasekh, B.; Khajeh, K.; Ranjbar, B.; Mollania, N.; Almasinia, B.; Tirandaz, H. Protein engineering of laccase to enhance its activity and stability in the presence of organic solvents (2014), Eng. Life Sci., 14, 442-448 .
[Liu 2014] Liu, Y.; Cusano, A.M.; Wallace, E.C.; Mekmouche, Y.; Ullah, S.; Robert, V.; Tron, T. Characterization of C-terminally engineered laccases (2014), Int. J. Biol. Macromol., 69, 435-441 .
[Safary 2016] Safary, A.; Moniri, R.; Hamzeh-Mivehroud, M.; Dastmalchi, S. A strategy for soluble overexpression and biochemical characterization of halo-thermotolerant Bacillus laccase in modified E. coli (2016), J. Biotechnol., 227, 56-63 .
[Siroosi 2016] Siroosi, M.; Amoozegar, M.; Khajeh, K. Purification and characterization of an alkaline chloride-tolerant laccase from a halotolerant bacterium, Bacillus sp. strain WT (2016), J. Mol. Catal. B, 134, 89-97 .
[Zhang 2021a] Zhang, W.; Wang, W.; Wang, J.; Shen, G.; Yuan, Y.; Yan, L.; Tang, H.; Wang, W. Isolation and characterization of a novel laccase for lignin degradation, LacZ1 (2021), Appl. Environ. Microbiol., 87, e0135521 .
[BRENDA reference 763986] BRENDA reference 763986 
[Wu 2020] Wu, Y.; Chen, Y.; Wei, N. Biocatalytic properties of cell surface display laccase for degradation of emerging contaminant acetaminophen in water reclamation (2020), Biotechnol. Bioeng., 117, 342-353 .
[Li 2021] Li, M.; Liu, L.; Kermasha, S.; Karboune, S. Laccase-catalyzed oxidative cross-linking of tyrosine and potato patatin- and lysozyme-derived peptides Molecular and kinetic study (2021), Enzyme Microb. Technol., 143, 109694 .